Target: cathepsin K
Class: enzyme
Family: C1: Papain
Genes: human CTSK; mouse Ctsk; rat Ctsk

Ligands:
- GC-376 (inhibitor, inhibition; pIC50 7.6; human; PMID 34414360)
- K11777 (inhibitor, inhibition; pKi 6.4; human; PMID 33787221)
- L873724 (inhibitor, inhibition, selective; pIC50 9.7; human; PMID 19453281)
- UAWJ9-36-3 (inhibitor, inhibition; pIC50 7.4; human; PMID 34414360)
- balicatib (inhibitor, inhibition, selective; pIC50 8.9; human; PMID 20218623)
- calpeptin (inhibitor, inhibition; pIC50 10.0; human; PMID 14741275)
- compound 1b [PMID: 16290936] (inhibitor, inhibition; pKi 8.7; human; PMID 16290936)
- compound 23 [PMID: 35944849] (inhibitor, inhibition; pIC50 9.3; human; PMID 35944849)
- odanacatib (inhibitor, inhibition; pIC50 9.7; human; PMID 18226527)
- relacatib (inhibitor, inhibition, selective; pKi 9.4; human; PMID 20218623)